MNXR148700: Heparosan-N-sulfate D-glucuronate glucurono-5-epimerase

Reaction: Heparosan-N-sulfate L-iduronate (MNXM738226) = Heparosan-N-sulfate D-glucuronate (MNXM741589)
Not balanced or not checked.
EC numbers: 5.1.3.17 (heparosan-N-sulfate-glucuronate 5-epimerase)

The same reaction in each source database:
- ModelSEED rxn06674 (Heparosan-N-sulfate D-glucuronate glucurono-5-epimerase; R04389): Heparosan-N-sulfate D-glucuronate = Heparosan-N-sulfate L-iduronate
